Transaldolase (gene TAL, UniProt Q9ZJC5, HMDBP12822)

Organism: Helicobacter pylori J99
EC: 2.2.1.2
Specific function: Transaldolase is important for the balance of metabolites in the pentose-phosphate pathway.
Domains: Transaldolase (PF00923)

Reactions:
reaction R01827 (experimental data)

Pathways:
Biosynthesis of amino acids (map01230); Biosynthesis of secondary metabolites (map01110); Carbon metabolism (map01200); Microbial metabolism in diverse environments (map01120); pentose phosphate pathway

Associated metabolites:
D-Erythrose

Gene Ontology:
Biological process: pentose-phosphate shunt; carbohydrate metabolic process
Cellular component: cytoplasm
Molecular function: sedoheptulose-7-phosphate:D-glyceraldehyde-3-phosphate glyceronetransferase activity

References:
PMID 9923682